Possible Homo sapiens genes, matched automatically to the figure's text: TSC1, TSC2, RHEB

Caption: Activation of several receptors on the cell membrane including (but not limited to) ephrin, growth factor receptor, mGluR, and NMDA receptor (NMDAR) leads to inhibition of the hamartin/tuberin/TBC1D7 (TSC1/TSC2) complex. By contrast, hypoxia, AMP/ATP ratio, metabolic stress, and genotoxic stress lead to increased TSC1/TSC2 complex activity. Inhibition of the complex activity relieves a block on Rheb activity by allowing it to become GTP-bound (active)_resulting in mTORC1 activation. Upon activation, mTORC1 phosphorylates 4E-BP1 and S6K1 leading to CAP-dependent translation.
Paper: A circuitry and biochemical basis for Tuberous Sclerosis symptoms: From Epilepsy to Neurocognitive deficits. David M. Feliciano, et al. Int J Dev Neurosci. ;31(7):10.1016/j.ijdevneu.2013.02.008. PMC3830611, F1
Pathway figure: Circuitry and biochemical basis for Tuberous Sclerosis symptoms: From Epilepsy to Neurocognitive deficits
